cgas (ZFIN:ZDB-GENE-090313-23)
Organism: Danio rerio
Type: Gene Ontology causal activity model

Annotated activities:
- cgasa has 2',3'-cyclic GMP-AMP synthase activity [PMID 31877895]